Reaction: Glycerate 3-phosphate + GTP <-> Glycerate 1,3-bisphosphate + GDP (SABIO-RK)

Entamoeba histolytica: phosphoglycerate kinase (GTP) (EC 2.7.2.10). Source: Phosphoglycerate kinase (GTP). An enzyme from Entamoeba histolytica selective for guanine nucleotides (PMID 4365563).
  - GDP + Glycerate 1,3-bisphosphate => Glycerate 3-phosphate + GTP; pH 7, 30 °C; Km(GDP) 0.0003 M, Vmax/Km(GDP) 2500 s^-1 g^-1, Vmax 0.00075 mol s^-1 g^-1
  - Glycerate 3-phosphate + GTP => GDP + Glycerate 1,3-bisphosphate; pH 7, 30 °C; Km(GTP) 0.00025 M, Vmax 0.0002333 mol s^-1 g^-1, concentration(Glycerate 3-phosphate) 0.002 M, Vmax/Km(GTP) 933.3 s^-1 g^-1
  - Glycerate 3-phosphate + GTP => GDP + Glycerate 1,3-bisphosphate; pH 7, 30 °C; concentration(GTP) 0.00038 M, Km(Glycerate 3-phosphate) 0.0004 M
Saccharomyces cerevisiae: phosphoglycerate kinase (EC 2.7.2.3), PGK1 (P00560). Source: Yeast 3-phosphoglycerate kinase. Interaction of enzyme with substrates studied by partial isotopic exchange and difference spectrophotometry (PMID 4583344).
  - Glycerate 3-phosphate + GTP => GDP + Glycerate 1,3-bisphosphate; Kd(GTP) 4e-05 M, concentration(GTP) 6.7e-05 M, concentration(Enzyme) 1.8e-05 M